SynGO synapse annotation of Rpl36a
GO-CAM causal activity model. Organism: Mus musculus.
Rationale: 14/5/2018 Pim rule: NAS_CPLX_1 rationale: Polyribosomes are present in dendritic spines (PMID:12165474, electron microscopy). RL36A is a generally accepted constituent of the ribosome. No functions of RL36A are known independent from the ribosomal complex. Inference to term 'ribosome (GO:0005840)' part_of 'postsynapse (GO:0098794)' is trivial. C_ref CC: PMID:12165474 (dendritic spine head) P_inf CC: SynGO ID #3171 P_inf CC additional: - Distler et al.(2014), PMID:25211037, Table S1, prep:synapse - Biesemann et al.(2014), PMID:24413018, TableS1, prep:synapse Complex membership: RL36A protein is a fixed member of the 60S ribosomal subunit complex. - Shown in crystal structure (PMID:28138070, see Fig.1, name: el42) - GO annotations to 'structural constituent of ribosome' (ISO and IEA). Experimental description: "In-depth protein profiling of the postsynaptic density from mouse hippocampus using data-independent acquisition proteomics."
Gene products: Rpl36a

Annotated activities:
1. activity of Rpl36a [PMID 25211037]
   occurs in: ribosome (part of postsynapse) [PMID 25211037]